TNFSF10 (tumor necrosis factor (ligand) superfamily, member 10)
Signalling relations curated in SPIKE. Organism: Homo sapiens.

- Member of: DISC (complex); TNFR2 (complex)
- Upstream: TNFRSF10C inhibits (-) the regulation of TNFRSF10A by TNFSF10 by physical interaction, acting on TNFSF10. decoy receptor for TRAIL [MacFarlane 1997, PMID 9325248]
- Upstream: TNFRSF10C inhibits (-) the regulation of TNFRSF10B by TNFSF10 by physical interaction, acting on TNFSF10 [MacFarlane 1997, PMID 9325248]
- Upstream: Foxos activates (+) TNFSF10 by transcription regulation [Huang 2007, PMID 17646672]
- Upstream: IRF1 activates (+) TNFSF10 by transcription regulation [Frontini 2009, PMID 19129219]
- Upstream: FOXO3 regulates (effect not stated) TNFSF10 by transcription regulation [Modur 2002, PMID 12351634]
- Upstream: FOXO3 activates (+) TNFSF10 by transcription regulation [Modur 2002, PMID 12351634]
- Upstream: FOXO1 regulates (effect not stated) TNFSF10 by transcription regulation [Modur 2002, PMID 12351634]
- Downstream: TNFSF10 inhibits (-) TNFRSF10C by physical interaction [Pan 1997, PMID 9082980]
- Downstream: TNFSF10 activates (+) TNFRSF10D by physical interaction [Degli-Esposti 1997, PMID 9430226]
- Downstream: TNFSF10 activates (+) TNFRSF10C by physical interaction [Degli-Esposti 1997, PMID 9314565]
- Downstream: TNFSF10 activates (+) TNFRSF10B by physical interaction [Kimberley 2004, PMID 15538968]
- Downstream: TNFSF10 activates (+) TNFRSF10A by physical interaction [Kimberley 2004, PMID 15538968]
- Interacts with: TNFRSF10B (IP) [PMID 10542098, 16189514]; CASP10 (Y2H) [PMID 17145710]; ACP5 (IP) [PMID 16169070]; FADD (Y2H) [PMID 17145710]; TNFRSF10A (IP) [PMID 16189514]; IER3 (Y2H) [PMID 15451437]; CASP8 (Y2H) [PMID 17145710]